Pathway: D-alanine biosynthesis
Organism: Methylacidiphilum infernorum (isolate V4) (Methylokorus infernorum (strain V4))

Class: Amino-acid biosynthesis

Sub-pathway: D-alanine from L-alanine
Step 1 of 1: Alanine racemase, gene alr (Minf_0070), UniProt B3DWZ0, EC 5.1.1.1
  L-alanine = D-alanine [RHEA:20249]
  Cofactors: pyridoxal 5'-phosphate
  Function: Catalyzes the interconversion of L-alanine and D-alanine. May also act on other amino acids.
  Evidence for the pathway: by sequence model
